Olfr1000 (MGI:MGI:3030834)
GO-CAM causal activity model. Organism: Mus musculus.

Annotated activities:
- Or5g23 acts causally upstream of or within sensory perception of smell [sequence alignment: PMID 14611657]
- Or5g23 acts causally upstream of or within G protein-coupled receptor signaling pathway [sequence alignment: PMID 14611657]
- Or5g23 has olfactory receptor activity [sequence alignment: PMID 14611657]
Other statements:
- Or5g23 (located in membrane) [sequence alignment: PMID 14611657]